Automatic matches of the figure's words to Homo sapiens gene names (unchecked): PARP1, TIPARP, WDTC1

Caption: Physiological function of the MacroH2A1.1_PARP1 axis. Stressing signals generated during DNA damage repair, senescence, hormonal response, heat shock, or differentiation promote the binding of macroH2A1.1 to activated PARP1 creating the macroH2A1.1-PARP1 axis. On the one hand, when macroH2A1.1 is highly expressed, this interaction leads to the inhibition of PARP1 activity which reduces PARP1 consumption of nuclear NAD+. In this way, the macroH2A1.1-PARP1 axis influences mitochondrial activity through subcellular NAD pools turnover. On the other hand, macroH2A1.1 and active PARP1 act in concert in order to regulate gene expression and as a consequence regulate stress signals response. Crosstalks between those both pathways implicating sirtuin and other PARP enzymes may additionally influence the physiological outcomes of the macroH2A1.1-PARP1 axis. The question marks illustrate the lack of knowledge regarding some steps in this axis pathway.
Paper: The MacroH2A1.1 – PARP1 Axis at the Intersection Between Stress Response and Metabolism. Sarah Hurtado-Bagès, et al. Front Genet. 2018;9:417. PMC6189284, F1
Pathway figure: Physiological function of the MacroH2A1.1_PARP1 axis
